Glutamates (cpd27177) in ModelSEED biochemistry

formula C5H8NO4, charge -1, mass 147.0; SMILES [NH3+]C(CCC(=O)[O-])C(=O)[O-]; InChIKey WHUUTDBJXJRKMK-UHFFFAOYSA-M

Synonyms: D-or-L-glutamate

MetaCyc Glutamates

Formed in:
- H2O + Folate => Pteroic acid + Glutamates (rxn18064, EC 3.4.17.11)
- Na+ [outside] + Glutamates [outside] <=> Na+ [inside] + Glutamates [inside] (rxn58692)